One subsystem of iAF1260b, a genome-scale metabolic model of Escherichia coli str. K-12 substr. MG1655: 13 reactions and 22 genes.
The model file names no subsystems; reactions are grouped by the subsystem or pathway that their identifiers have in BiGG, VMH, KEGG or MetaCyc, so a group may be only a fragment of its pathway.

reaction | equation | compartment | EC | gene rule | PMID
Fumarate reductase | 2-Demethylmenaquinol 8 + Fumarate -> 2-Demethylmenaquinone 8 + Succinate | cytosol | 1.3.99.1 | frdA [b4154] and frdB [b4153] and frdD [b4151] and frdC [b4152] | -
Succinyl-CoA synthetase (ADP-forming) | ATP + CoA + Succinate <-> ADP + Phosphate + Succinyl-CoA | cytosol | 6.2.1.5 | sucD [b0729] and sucC [b0728] | -
Fumarase | Fumarate + H2O <-> L-Malate | cytosol | 4.2.1.2 | fumA [b1612] or fumC [b1611] or fumB [b4122] | -
Malate dehydrogenase | L-Malate + NAD+ <-> H+ + NADH + Oxaloacetate | cytosol | 1.1.1.37, 1.1.1.299 | mdh [b3236] | -
Citrate synthase | Acetyl-CoA + H2O + Oxaloacetate -> Citrate + CoA + H+ | cytosol | 2.3.3.16, 2.3.3.1, 2.3.3.3 | gltA [b0720] | -
Aconitase (half-reaction A, Citrate hydro-lyase) | Citrate <-> Cis-Aconitate + H2O | cytosol | 4.2.1.3 | acnB [b0118] or acnA [b1276] | -
Aconitase (half-reaction B, Isocitrate hydro-lyase) | Cis-Aconitate + H2O <-> Isocitrate | cytosol | 4.2.1.3 | acnA [b1276] or acnB [b0118] | -
Isocitrate dehydrogenase (NADP) | Isocitrate + NADP+ <-> 2-Oxoglutarate + CO2 + NADPH | cytosol | 1.1.1.42 | icd [b1136] | -
2-Oxogluterate dehydrogenase | 2-Oxoglutarate + CoA + NAD+ -> CO2 + NADH + Succinyl-CoA | cytosol | 1.2.1.52, 2.3.1.61, 1.8.1.4, 1.2.4.2 | sucA [b0726] and lpd [b0116] and sucB [b0727] | -
Citrate lyase | Citrate -> Acetate + Oxaloacetate | cytosol | 4.1.3.6 | citX [b0614] and (citF [b0615] and citD [b0617] and citE [b0616]) | -
Malate dehydrogenase (ubiquinone 8 as acceptor) | L-Malate + Ubiquinone-8 -> Oxaloacetate + Ubiquinol-8 | cytosol | - | mqo [b2210] | -
Malate dehydrogenase (menaquinone 8 as acceptor) | L-Malate + Menaquinone 8 -> Menaquinol 8 + Oxaloacetate | cytosol | - | mqo [b2210] | -
Fumarate reductase | Fumarate + Menaquinol 8 -> Menaquinone 8 + Succinate | cytosol | - | frdA [b4154] and frdD [b4151] and frdB [b4153] and frdC [b4152] | -

Genes: sucA, lpd, sucB, acnB, acnA, citX, citF, citD, citE, gltA, frdA, frdD, frdB, frdC, fumA, fumC, fumB, icd, mdh, mqo, sucD, sucC

Subsystem: Citric Acid Cycle